# SRA

Organism: Homo sapiens
Source: OmniPath curated lncRNA targets

Targets, direction not stated (1):
- SLIRP (SRA stem-loop interacting RNA binding protein): lncrnadb; PMID 17710122
